Possible Homo sapiens genes, matched automatically to the figure's text: EGFR, RAP1GAP, RAC1

Caption: (A) Canonical ERK/MAPK signaling pathway. (B) EGFR signaling pathway components with inhibitors and biosensors used in this study.
Paper: Signaling diversity enabled by Rap1-regulated plasma membrane ERK with distinct temporal dynamics. Jeremiah Keyes, et al. eLife. 2020;9:e57410. PMC7289600, SF3_1
Pathway figure: ERK and tested pathways
